SBDS (Shwachman-Bodian-Diamond syndrome)
Signalling relations curated in SPIKE. Organism: Homo sapiens.

- Interacts with: HLA-B (Y2H) [PMID 17145710, 17353931]; MAGEA6 (Y2H) [PMID 17145710, 17353931]; IKBKE (Y2H) [PMID 17145710, 17353931]